Category: Epilepsy, Akinetic
Organism: Homo sapiens
Source: DisGeNet, disease

Members (4):
CACNB4, CHRNA7, JRK, SCN1A